Reaction: 2 CO2 (MNXM13) + zymosterol (MNXM738369) = 6 O2 (MNXM735438) + 6 NADPH (MNXM738702)
Not balanced or not checked.
Compounds:
- CO2 (MNXM13; chebi:16526), CO2, charge 0, SMILES O=C=O
- zymosterol (MNXM738369; chebi:18252), C27H44O, charge 0, SMILES CC(C)=CCC[C@@H](C)[C@H]1CC[C@H]2C3=C(CC[C@]12C)[C@@]1(C)CC[C@H](O)C[C@@H]1CC3
- O2 (MNXM735438; chebi:15379), O2, charge 0, SMILES O=O
- NADPH (MNXM738702; chebi:57783), C21H26N7O17P3, charge -4, SMILES NC(=O)C1=CN([C@@H]2O[C@H](COP(=O)([O-])OP(=O)([O-])OC[C@H]3O[C@@H](N4C=NC5=C4N=CN=C5N)[C@H](OP(=O)([O-])[O-])[C@@H]3O)[C@@H](O)[C@H]2O)C=CC1

The same reaction in each source database:
- ModelSEED: 2 CO2 + Zymosterol = 6 NADPH + 6 O2 + 6 H+

Names: 3beta-hydroxysteroid-4alpha-carboxylate 3-dehydrogenase (decarboxylating); 3beta-hydroxysteroid 3-dehydrogenase
EC numbers: 1.1.1.170 (3beta-hydroxysteroid-4alpha-carboxylate 3-dehydrogenase (decarboxylating)); 1.1.1.270 (3beta-hydroxysteroid 3-dehydrogenase); 1.14.13.72 (Transferred entry: 1.14.18.9)
Source identifiers: ModelSEED rxn03190
MetaNetX MNXR134461
